Pathway figure: Transcript abundance patterns in Kawasaki disease patients with IVIG resistance
Paper: Transcript abundance patterns in Kawasaki disease patients with IVIG resistance. Wen Fury, et al. Hum Immunol. ;71(9):865-873. PMC2929310, F6
Candidate Homo sapiens genes, from OCR of the figure and alias matching: TNF, ADO, MAX, ATF2
Candidate Mus musculus genes, from OCR of the figure and alias matching: Tnf, Ado, Max

Caption: A grey shaded molecule refers to a probe that was more abundant in acute KD subjects vs. both convalescent KD subjects and healthy control as well as more abundant in IVIG-resistant compared to IVIG-responsive KD subjects.
